Pathway figure: Endotoxin binds to CD14 and Toll-like receptor 4 (TLR4) on the surface of monocytes and endothelial cells
Paper: A critical review of human endotoxin administration as an experimental paradigm of depression. Nicole DellaGioia, et al. Neurosci Biobehav Rev. ;34(1):130-143. PMC2795398, F1
Possible Homo sapiens genes, matched automatically to the figure's text: CD14, TLR4, MYD88, MT-CO2, TNF

Caption: Endotoxin binds to CD14 and Toll-like receptor 4 (TLR4) on the surface of monocytes and endothelial cells. The TLR4 associated Toll-IL-1-receptor domain (TIR) binds to myeloid differentiation factor 88 (MyD88), which, through various intermediate steps, leads to the activation of nuclear factor κB (NFκB). This transcription factor initiates the transcription of various inflammatory mediators, including tumor necrosis factor (TNF), interleukin-1 converting enzyme (ICE) which converts pro-IL-1 into bioactive IL-1, cyclooxygenase-2 (COX-2)which converts arachidonic acid into prostanoids such as prostaglandin E2 (PGE2), and inducible nitric oxide synthase (iNOS) which produces nitric oxide. The MyD88-dependent pathway can also be activated by IL-1 and TNF signaling through their cognate receptors. The MyD88-independent pathway leads to the transcription of interferon-β (IFN-β).
